One subsystem of iECIAI39_1322, a genome-scale metabolic model of Escherichia coli IAI39: 1 reaction.

Boundary reactions, cytosol, both ways: 5,6,7,8-Tetrahydrofolate.

Subsystem: Intracellular source/sink